A compound

Properties:
- Formula: C21H38O7
- Exact mass: 402.2618
- Mol weight: 402.52

Reactions:
- 6-Deoxyerythronolide B + 2 Reduced ferredoxin + 2 H+ + Oxygen <=> this compound + 2 Oxidized ferredoxin + H2O (R05270, EC 1.14.15.35)
- this compound + dTDP-L-mycarose <=> 3-O-alpha-Mycarosylerythronolide B + dTDP (R05530, EC 2.4.1.328)

Pathways:
- Biosynthesis of 12-, 14- and 16-membered macrolides (map00522)
- Metabolic pathways (map01100)
- Biosynthesis of secondary metabolites (map01110)

Modules:
- Erythromycin biosynthesis, propanoyl-CoA + methylmalonyl-CoA => deoxyerythronolide B => erythromycin A/B (M00774)

Classification:
- Lipids > PK  Polyketides > PK04 Macrolides and lactone polyketides

This compound is Erythronolide B.
KEGG compound C06635

Cross-references:
- CAS: 3225-82-9
- PubChem: 8861
- ChEBI: 27977
- J-GLOBAL: J14.506H
